Olfr394 (MGI:MGI:3030228)
Organism: Mus musculus
Type: Gene Ontology causal activity model

Annotated activities:
- Or1e34 acts causally upstream of or within G protein-coupled receptor signaling pathway [PMID 14611657]
- Or1e34 acts causally upstream of or within sensory perception of smell [PMID 14611657]
- Or1e34 has olfactory receptor activity [PMID 14611657]
Other statements:
- Or1e34 (located in membrane) [PMID 14611657]